Pathway: lipoprotein biosynthesis (diacylglyceryl transfer)
Organism: Mesorhizobium japonicum (strain LMG 29417 / CECT 9101 / MAFF 303099) (Mesorhizobium loti (strain MAFF 303099))

Class: Protein modification

Member: Phosphatidylglycerol--prolipoprotein diacylglyceryl transferase, gene lgt (mlr2678), UniProt Q98HW8, EC 2.5.1.145
  L-cysteinyl-[prolipoprotein] + a 1,2-diacyl-sn-glycero-3-phospho-(1'-sn-glycerol) = an S-1,2-diacyl-sn-glyceryl-L-cysteinyl-[prolipoprotein] + sn-glycerol 1-phosphate + H(+) [RHEA:56712]
  Location: Cell inner membrane; Multi-pass membrane protein
  Evidence for the pathway: by sequence model
